GUK1: innate immunity interactions
Curated in InnateDB. Organism: Homo sapiens.

- EGR1 interacts with GUK1 (physical association; GUK1 dna). chromatin immunoprecipitation assay, monocyte, peripheral blood, PMID 19374776